superpathway of tetrahydroxyxanthone biosynthesis

10 reactions in ModelSEED biochemistry, ordered through shared intermediates.

1. benzoate:CoA ligase (AMP-forming) (rxn01035): ATP + CoA + Benzoate <=> PPi + AMP + Benzoyl-CoA. EC 6.2.1.25; dG'0 -2.8 +/- 0.4 kcal/mol (eQuilibrator)
2. Malonyl-CoA:3-hydroxybenzoyl-CoA malonyltransferase (rxn01770): 3 H+ + 3 Malonyl-CoA + Benzoyl-CoA => 4 CoA + 3 CO2 + 2,4,6-Trihydroxybenzophenone. EC 2.3.1.151, 2.3.1.220
3. RXN-7482.c (rxn24298): NADPH + O2 + H+ + 2,4,6-Trihydroxybenzophenone => H2O + NADP + 2,3',4,6-Tetrahydroxybenzophenone
4. RXN-7483.c (rxn24299): NADPH + O2 + 2,3',4,6-Tetrahydroxybenzophenone => 2 H2O + NADP + Gentisein
5. RXN-7485.c (rxn24301): NADPH + O2 + Gentisein => H2O + NADP + Norathyriol
6. 3-hydroxybenzoate:CoA ligase (AMP-forming) (rxn16432): ATP + CoA + 3-Hydroxybenzoate <=> PPi + AMP + 3-Hydroxybenzoyl-CoA. EC 6.2.1.37; dG'0 -2.9 +/- 0.4 kcal/mol (eQuilibrator)
7. Malonyl-CoA:3-hydroxybenzoyl-CoA malonyltransferase (rxn03223): 3 H+ + 3 Malonyl-CoA + 3-Hydroxybenzoyl-CoA => 4 CoA + 3 CO2 + 2,3',4,6-Tetrahydroxybenzophenone. EC 2.3.1.151
8. RXN-7484.c (rxn24300): NADPH + O2 + 2,3',4,6-Tetrahydroxybenzophenone => 2 H2O + NADP + 1,3,5-Trihydroxyxanthone
9. RXN-7486.c (rxn24302): NADPH + O2 + 2 H+ + 1,3,5-Trihydroxyxanthone => H2O + NADP + Demethylbellidifolin
10. RXN-7487.c (rxn24303): NADPH + O2 + 1,3,5-Trihydroxyxanthone => H2O + NADP + 1,3,5,6-tetrahydroxyxanthone

Classes: Xanthone Biosynthesis; Secondary Metabolite Biosynthesis

Contains: benzoate degradation II (aerobic and anaerobic); tetrahydroxyxanthone biosynthesis (from 3-hydroxybenzoate); tetrahydroxyxanthone biosynthesis (from benzoate)